A KEGG ortholog group

[Pathways]
Protein export (map03060)
Bacterial secretion system (map03070)

[Functional classification]
KEGG Orthology (KO) > Brite Hierarchies > Protein families: signaling and cellular processes > Secretion system
Secretion system > Twin-arginine translocation (Tat) system > Twin-arginine translocation (Tat) pathway protein

The ortholog described above: sec-independent protein translocase protein TatC
KEGG ortholog K03118
Symbol: tatC

[Genes in model organisms]
Arabidopsis thaliana (thale cress): APG2
Escherichia coli K-12 MG1655: tatC
Bacillus subtilis subsp. subtilis 168: tatCD, tatCY
Oryza sativa japonica (Japanese rice): OsJ_01920
Mycobacterium tuberculosis H37Rv: tatC
Pseudomonas aeruginosa PAO1: tatC
Synechocystis sp. PCC 6803: ycf43

[Cross-references]
COG: COG0805
TC: 2.A.64

[References]
Ize B et al. In vivo dissection of the Tat translocation pathway in Escherichia coli. J Mol Biol 317:327-35 (2002) doi:10.1006/jmbi.2002.5431
Berks BC et al. The Tat protein export pathway. Mol Microbiol 35:260-74 (2000) doi:10.1046/j.1365-2958.2000.01719.x
Jongbloed JD et al. TatC is a specificity determinant for protein secretion via the twin-arginine translocation pathway. J Biol Chem 275:41350-7 (2000) doi:10.1074/jbc.M004887200
